Organism: Homo sapiens
Source: UniProt family, family

Members (3):
- RB1, RBL1, RBL2

Category: Retinoblastoma protein (RB)